Docosanoids are multifunctional regulators of neural cell integrity and fate: significance in aging and disease
Docosanoids are multifunctional regulators of neural cell integrity and fate: significance in aging and disease. P.K. Mukherjee, et al. Prostaglandins Leukot Essent Fatty Acids. ;77(5-6):233-238. PMC2696125, F2

Neurotrophins are depicted to induce NPD1 synthesis and its apical release []. Oxidative stress or A2E (N-retinyl-N-retinylidene ethanolamine)/A2E oxiranes (epoxides) are activators of neuroprotectin D1 (NPD1) synthesis as well (in purple). Docosahexaenoic acid (DHA) is shown to arrive to the RPE as part of the phagosome (DHA-phospholipids). After phagolysosomal digestion, most of the DHA is recycled back to the inner segments of photoreceptors through the interphotoreceptor matrix (red arrows). The precise phospholipid-DHA molecular species that is hydrolyzed to generate the free DHA pool precursor of NPD1 has not been identified (NPD1 synthesis pathway, blue color). NPD1 is released through the apical cellular side and recognizes a putative receptor. Intracellular signaling then inhibits pro-inflammatory gene expression. As a consequence, a decrease in proinflammatory proteins takes place that, when available, plays a role in choroidal neovascularization and cell injury. In addition, NPD1-triggered signaling upregulates antiapoptotic Bcl-2 family protein expression and downregulates pro-apoptotic Bcl-2 family protein expression. As a result, caspase 3 activity is decreased and apoptosis reduced.

Possible Homo sapiens genes, matched automatically to the figure's text: BAD, BAX, BID, BIK, MT-CO2
